Cylc1, Cylc2 mouse PMID:38013430
GO-CAM causal activity model. Organism: Mus musculus.

Activities:
1. activity of Cylc1 [mutant phenotype: PMID 38013430]
   occurs in: sperm [PMID 38013430]
   is causally upstream of or within maintenance of cell number [mutant phenotype: PMID 38013430]

2. activity of Cylc2 [mutant phenotype: PMID 38013430]
   occurs in: sperm [PMID 38013430]
   is causally upstream of or within maintenance of cell number [mutant phenotype: PMID 38013430]

3. activity of Cylc1 [mutant phenotype: PMID 38013430]
   occurs in: sperm [PMID 38013430]
   is causally upstream of or within cellular component organization or biogenesis [mutant phenotype: PMID 38013430]

4. activity of Cylc2 [mutant phenotype: PMID 38013430]
   occurs in: sperm [PMID 38013430]
   is causally upstream of or within cellular component organization or biogenesis [mutant phenotype: PMID 38013430]

5. activity of Cylc1 [mutant phenotype: PMID 38013430]
   is causally upstream of or within single fertilization [mutant phenotype: PMID 38013430]

6. activity of Cylc2 [mutant phenotype: PMID 38013430]
   is causally upstream of or within single fertilization [mutant phenotype: PMID 38013430]

7. activity of Cylc1 [mutant phenotype: PMID 38013430]
   is causally upstream of or within spermatogenesis [mutant phenotype: PMID 38013430]

8. activity of Cylc2 [mutant phenotype: PMID 38013430]
   is causally upstream of or within spermatogenesis [mutant phenotype: PMID 38013430]

9. activity of Cylc1 [sequence similarity: PMID 38013430]
   is causally upstream of or within acrosome assembly [sequence similarity: PMID 38013430]

10. activity of Cylc2 [sequence similarity: PMID 38013430]
   is causally upstream of or within acrosome assembly [sequence similarity: PMID 38013430]

Gene products: Cylc1, Cylc2